Ortholog: HHV6 G-protein coupled receptor homolog U51
KEGG ortholog K23433
Symbol: HHV6-U51

Pathways
  Viral protein interaction with cytokine and cytokine receptor (map04061)

Functional classification
  KEGG Orthology (KO) > Brite Hierarchies > Viral protein families > Viral proteins
  Viral proteins > dsDNA viruses > Human herpesvirus 6
  Viral network perturbations [br03223.html] > Cytokine-cytokine receptor interaction

References
  Stamey FR et al. Intragenomic linear amplification of human herpesvirus 6B oriLyt suggests acquisition of oriLyt by transposition. J Virol 69:589-96 (1995) PMID:7983761
  Fitzsimons CP et al. Chemokine-directed trafficking of receptor stimulus to different g proteins: selective inducible and constitutive signaling by human herpesvirus 6-encoded chemokine receptor U51. Mol Pharmacol 69:888-98 (2006) doi:10.1124/mol.105.015222
